T-box(Val) regulon
Streptococcus agalactiae 2603V/R, RegPrecise 3

Biological process: Amino acid metabolism
Effector: Val-tRNA
Regulator family: RF00230
Regulog: T-box(Val) - Streptococcaceae
Regulator type: RNA regulatory element
Size: 4 genes in 1 operons
Method: comparative genomics reconstruction; positions are relative to the first gene's start codon

Regulated operons:
- SAG0442-SGO_0637-SP_0567-valS. Element: AATTAACTTAGAGGT... at -226 (score 41.2). Genes: SAG0442: acetyltransferase, GNAT family; SGO_0637 (SAG0443): Ribosomal-protein-serine acetyltransferase (EC 2.3.1.-); SP_0567 (SAG0444): Shikimate kinase; valS (SAG0445): Valyl-tRNA synthetase (EC 6.1.1.9).
